Kinetic measurements of one enzymatic reaction
Methylacidiphilum fumariolicum: alcohol dehydrogenase (cytochrome c) (EC 1.1.2.8), xoxF (I0JWN7). Source: Rare earth metals are essential for methanotrophic life in volcanic mudpots (PMID 24034209).
  forward direction; rate law Michaelis-Menten; pH 7, 40 °C; concentration(1-Hexanol) 0 to 3e-05 M, Km(1-Hexanol) 2e-06 M

Reaction: PQQ + 1-Hexanol <-> PQQH2 + Hexanal (SABIO-RK)